Transport systems of one family in the Transporter Classification Database (Putative transport proteins).

Uncharacterized protein of 565 aas and about 11 - 13 TMSs.
  Example: UP of Emticicia sp. C21
  Protein: WP_116980769 - WP_116980769.1 hypothetical protein - Emticicia sp. C21 - 13 TMS

Uncharacterized protein of 581 aas and 12 TMSs in a 1 + 4 + 2 + 2 + 2 + 1 TMS arrangement.
  Example: UP of Verrucomicrobia bacterium
  Protein: PYK72904.1 - hypothetical protein DME44_03110 - Verrucomicrobia bacterium - 12 TMS

Uncharacterized protein of 435 aas and 11 TMSs in a 1 + 10 TMS arrangement.
  Example: UP of Dyadobacter fermentans
  Protein: WP_015810985.1 - hypothetical protein - Dyadobacter fermentans - 11 TMS

Uncharacterized protein of 361 aas and 11 TMSs in a 1 + 10 TMS arrangement
  Example: UP of Methanosarcina barkeri
  Protein: WP_011308559.1 - hypothetical protein - Methanosarcina barkeri - 8 TMS

Uncharacterized protein of 586 aas and 12 or 13 TMSs in a 1 + 11 or 12 TMS arrangement.
  Example: UP of Gloeocapsopsis sp. AAB1
  Protein: WP_105221498.1 - hypothetical protein - Gloeocapsopsis sp. AAB1 = 1H9 - 13 TMS

Uncharacterized protein of 555 aas and 11 TMSs in a 1 + 10 TMS arrangement
  Example: UP of Pseudomonas citronellolis
  Protein: WP_074978260.1 - hypothetical protein - Pseudomonas citronellolis - 12 TMS

Uncharacterized protein of 594 aas and 13 or 14 TMSs in a 1 + 2 + 2 + 2 + 1 + 4 TMS arrangement.
  Example: UP of Paenibacillus typhae
  Protein: WP_090713975.1 - hypothetical protein - Paenibacillus typhae - 13 TMS

Uncharacterized protein of 564 aas and 11 TMSs in a 1 10 TMS arrangement. The last 10 TMSs of this protein may be realted to the DMT superfamily (1.A.7).
  Example: UP of Dyadobacter fermentans
  Protein: WP_143828919.1 - hypothetical protein - Dyadobacter fermentans - 11 TMS

Uncharacterized protein of 601 aas and 10 or 11 TMSs in a 1 + 5 + 5 TMS arrangement.
  Example: UP of Larkinella rosea
  Protein: WP_124878553.1 - hypothetical protein - Larkinella rosea - 9 TMS

Uncharacterized protein of 579 aas and 11 TMSs in a 1 + 10 TMS arrangement.
  Example: UP of Actinophytocola xinjiangensis
  Protein: OLF06340.1 - hypothetical protein BLA60_32410 - Actinophytocola xinjiangensis - 11 TMS

Uncharacterized protein of 581 aas and 11 TMSs in a 1 + 10 TMS arrangement.
  Example: UP of Acidimicrobiaceae bacterium (freshwater metagenome)
  Protein: HBU02613.1 - TPA: hypothetical protein DEB20_08805 - Acidimicrobiaceae bacterium - 10 TMS

Uncharacterized protein of 594 aas and 11 TMSs in a 1 + 10 TMS arrangement. This protein shows 22.4% identity with 2.A.125.2.1 (E-RFT family) (e-8).
  Example: UP of Planktothrix tepida
  Protein: WP_072717474.1 - hypothetical protein - Planktothrix tepida - 11 TMS

Uncharacterized protein of 553 aas and 12 TMSs in a 1 + 10 + 1 TMS arrangement.
  Example: UP of Chlorobium sp. (freshwater metagenome)
  Protein: TLU55041.1 - hypothetical protein FDX17_05985 - Chlorobium sp. - 10 TMS

Uncharacterized protein of 549 aas and 11 TMSs in a 1 + 10 TMS arrangement.
  Example: UP of Candidatus Komeilibacteria
  Protein: PIZ99763.1 - hypothetical protein COX77_00490 - Candidatus Komeilibacteria bacterium CG_4_10_14_0_2_um_filter_37_10 - 11 TMS

Uncharacterized protein of 567 aas and 11 TMSs in a 1 + 10 TMS arrangement.
  Example: UP of Ralstonia solanacearum
  Protein: WP_138929475.1 - hypothetical protein - Ralstonia solanacearum - 11 TMS

Uncharacterized protein of 413 aas and 11 TMSs in a 1 + 4 + 6 TMS arrangement.
  Example: UP of Proteobacteria bacterium
  Protein: RYZ91218.1 - hypothetical protein EOP04_01285 - Proteobacteria bacterium - 11 TMS

Uncharacterized protein of 423 aas and 11 - 13 TMSs.
  Example: UP of Proteobacteria bacterium (phyllosphere metagenome)
  Protein: RYZ89732.1 - hypothetical protein EOP04_06030 - Proteobacteria bacterium - 11 TMS

This is The Uncharacterized Bacterial/Archaeal 11 TMS Protein (UBAP) Family (TC 9.B.353).